A KEGG ortholog group

This ortholog is fosfomycin resistance protein FosX.
KEGG ortholog K21252
Symbol: fosX
